pentaprenyl-diphosphate diphosphate-lyase [cyclizing, macrophomene-forming]
KEGG reaction R13293

## Equation
all-trans-Hexaprenyl diphosphate <=> Macrophomene + Diphosphate

## Compounds
* Diphosphate (C00013, H4P2O7)
* all-trans-Hexaprenyl diphosphate (C01230, C30H52O7P2)
* Macrophomene (C22895)

## Enzymes
* macrophomene synthase (EC 4.2.3.221)
